Reaction: CO2 + a 3-oxoacyl-[acyl-carrier protein] + Acyl-carrier protein = Acyl-[acyl-carrier protein] + carboxyacetyl-[acyl-carrier protein]
Not balanced or not checked.
Compounds:
- CO2 (MNXM13; chebi:16526), CO2, charge 0, SMILES O=C=O
- a 3-oxoacyl-[acyl-carrier protein] (MNXM7099; metacycM:B-KETOACYL-ACP), C18H28N3O10PS*3, charge -1, SMILES [*]CC(=O)CC(=O)SCCNC(=O)CCNC(=O)[C@H](O)C(C)(C)COP(=O)([O-])OC[C@H](N[*])C([*])=O
- Acyl-carrier protein (MNXM740694; keggC:C00229), H4S*, charge 0, SMILES [H]S[*]([H])([H])[H]
- Acyl-[acyl-carrier protein] (MNXM729094; keggC:C00173), C3H4OS*2, charge 0, SMILES [*]CCC(=O)S[*]
- carboxyacetyl-[acyl-carrier protein] (MNXM731937; chebi:17330), C3H3O3S*, charge 0, SMILES [*]SC(=O)CC(=O)O

The same reaction in each source database:
- KEGG: Acyl-[acyl-carrier protein] + Malonyl-[acyl-carrier protein] <=> 3-Oxoacyl-[acyl-carrier protein] + CO2 + Acyl-carrier protein

Names: acyl-[acyl-carrier-protein]:malonyl-[acyl-carrier-protein] C-acyltransferase (decarboxylating); beta-ketoacyl-[acyl-carrier-protein] synthase II; beta-ketoacyl-[acyl-carrier-protein] synthase I
EC numbers: 2.3.1.179 (beta-ketoacyl-[acyl-carrier-protein] synthase II); 2.3.1.41 (beta-ketoacyl-[acyl-carrier-protein] synthase I)
Source identifiers: KEGG R02768
MetaNetX MNXR147808
